Organism: Paracidovorax citrulli (strain AAC00-1) (Acidovorax citrulli)

Member: tRNA (guanine-N(7)-)-methyltransferase, gene trmB (Aave_3033), UniProt A1TRL2, EC 2.1.1.33
  guanosine(46) in tRNA + S-adenosyl-L-methionine = N(7)-methylguanosine(46) in tRNA + S-adenosyl-L-homocysteine [RHEA:42708]
  Evidence for the pathway: by sequence model

Pathway: N(7)-methylguanine-tRNA biosynthesis (trna modification) in Paracidovorax citrulli (strain AAC00-1) (Acidovorax citrulli).
